Pladienolide biosynthetic gene cluster (DoBISCUIT)

Organism: Streptomyces platensis; strain Mer-11107

Genes, in cluster order
- pldAI (Pladi_00010, AB435553 8340-27938, +): polyketide synthase. 1.1 PKS
- pldAII (Pladi_00020, AB435553 28021-49101, +): polyketide synthase. 1.1 PKS
  modules and substrates: 4 malonyl-CoA; 5 methylmalonyl-CoA; not conserved YASHS(S->T); 6 methylmalonyl-CoA; not conserved YASHS(S->T); 7 malonyl-CoA
  domain order (lower case is inactive): KS - AT - DH - KR - ACP - KS - AT - DH - KR - ACP - KS - AT - KR - ACP - KS - AT - DH - KR - ACP
  PMID 18997414: Organization of the biosynthetic gene cluster for the polyketide antitumor macrolide, pladienolide, in Streptomyces platensis Mer-11107. (Biosci Biotechnol Biochem. , 2008) Curator's comment: Streptomyces platensis Mer-11107におけるpladienolide biosynthetic gene clusterに関する文献。 PldAII(7,026 aa): PKS; Module 4 (KS-AT(A)-DH-KR-ACP) Module 5 (KS-AT(P)-DH-KR-ACP) Module 6 (KS-AT(P)-KR-ACP) Module 7 (KS-AT(A)-DH-KR-ACP)
- pldAIII (Pladi_00030, AB435553 49134-60272, +): polyketide synthase. 1.1 PKS
  modules and substrates: 8 methylmalonyl-CoA; 9 malonyl-CoA
  domain order (lower case is inactive): KS - AT - KR - ACP - KS - AT - DH - ER - KR - ACP
  PMID 18997414: Organization of the biosynthetic gene cluster for the polyketide antitumor macrolide, pladienolide, in Streptomyces platensis Mer-11107. (Biosci Biotechnol Biochem. , 2008) Curator's comment: Streptomyces platensis Mer-11107におけるpladienolide biosynthetic gene clusterに関する文献。 PldAIII(3,712 aa): PKS; Module 8 (KS-AT(P)-KR-ACP) Module 9 (KS-AT(A)-DH-ER-KR-ACP)
- pldAIV (Pladi_00040, AB435553 60269-65695, +): polyketide synthase. 1.1 PKS
  modules and substrates: 10 malonyl-CoA
  domain order (lower case is inactive): KS - AT - KR - ACP - TE
  PMID 18997414: Organization of the biosynthetic gene cluster for the polyketide antitumor macrolide, pladienolide, in Streptomyces platensis Mer-11107. (Biosci Biotechnol Biochem. , 2008) Curator's comment: Streptomyces platensis Mer-11107におけるpladienolide biosynthetic gene clusterに関する文献。 PldAIV(1,808 aa): PKS; Module 10 (KS-AT(A)-KR-ACP) TE
- pldB (Pladi_00050, AB435553 65707-66906, +): cytochrome P450. C-6 hydroxylate; 3.3 modification reduction
  PMID 18997414: Organization of the biosynthetic gene cluster for the polyketide antitumor macrolide, pladienolide, in Streptomyces platensis Mer-11107. (Biosci Biotechnol Biochem. , 2008) Curator's comment: Streptomyces platensis Mer-11107におけるpladienolide biosynthetic gene clusterに関する文献。 PldB(399 aa): C6-hydroxylase (Cytochrome P450) pldB不活化変異株では、pladienolide Bは検出されず、6-deoxy pladienolide Bのみが検出されたことが記されている。また、PldBの酵素活性を調べており、6-deoxy pladienolide Bがpladienolide Bに変換されることが確認されており、pldB遺伝子は6-deoxy pladienolide B 6-hydroxylaseをエンコードしていると結論付けている。
- pldC (Pladi_00060, AB435553 68160-66967, -): putative acyltransferase. C-7; 3.4 other modification
  PMID 18997414: Organization of the biosynthetic gene cluster for the polyketide antitumor macrolide, pladienolide, in Streptomyces platensis Mer-11107. (Biosci Biotechnol Biochem. , 2008) Curator's comment: Streptomyces platensis Mer-11107におけるpladienolide biosynthetic gene clusterに関する文献。 PldC(397 aa): putative acyltransferase pldC自体の機能実験は行われておらず、相同性よりpladienolide 7-O-acetylationとして機能するCpA-dependent acyltransferase familyに属する酵素であると予想している。 Related Reference ACC P96208 PmId PMID 15070765: Mycobacterial polyketide-associated proteins are acyltransferases: proof of principle with Mycobacterium tuberculosis PapA5. (Proc Natl Acad Sci U S A. , 2004) Curator's comment: <Phthiocerol/phthiodiolone dimycocerosyl transferase (papA5), Mycobacterium tuberculosis, BLAST 18; id=27%> Mycobacterium tuberculosis のPapA5がacetyltransferaseであることをpapA5のリコンビナントタンパク質を使って示した文献。
- pldD (Pladi_00070, AB435553 69661-68267, -): putative epoxidase. 3.3 modification reduction
  PMID 18997414: Organization of the biosynthetic gene cluster for the polyketide antitumor macrolide, pladienolide, in Streptomyces platensis Mer-11107. (Biosci Biotechnol Biochem. , 2008) Curator's comment: Streptomyces platensis Mer-11107におけるpladienolide biosynthetic gene clusterに関する文献。 PldD(433 aa): putative epoxidase pldD 自体の機能実験は行われておらず、monCI(monesin epoxidase)との相同性より18, 19-epoxydaseとして機能すると予想している。 Related Reference ACC Q846W9 NITE Monen_00220 PmId PMID 12940979: Analysis of the biosynthetic gene cluster for the polyether antibiotic monensin in Streptomyces cinnamonensis and evidence for the role of monB and monC genes in oxidative cyclization. (Mol Microbiol. , 2003) Curator's comment: <Monensin epoxidase(monC1), Streptomyces cinnamonensis, BLAST 11; id=40%> Streptomyces cinnamonensisのmonensin biosynthetic gene clusterにおけるmonB と monCの機能について調べた文献。 monCI について、S. coelicolorにおけるHeterologous expressionを行ったところ、linaloolをlinalool oxideにepoxidizeする能力が10-20倍に増加することを確認している。
- pldR (Pladi_00080, AB435553 72725-70017, -): LuxR family transcriptional activator. 4.1 transcriptional regulator

PKS Type: TypeI modular
Starter Unit: methylmalonyl-CoA
Chain Length: 11
Sugar Unit: none
Classification: Other Macrocyclic Lactone
Activity: Antitumor
Composition: A: C28H46O7, B: C30H48O8, Pladienolide

References
Organization of the biosynthetic gene cluster for the polyketide antitumor macrolide, pladienolide, in Streptomyces platensis Mer-11107. Machida K, Arisawa A, Takeda S, Tsuchida T, Aritoku Y, Yoshida M, Ikeda H. Biosci Biotechnol Biochem. 72 (2008) 2946-52, PMID 18997414
Genome-minimized Streptomyces host for the heterologous expression of secondary metabolism. Komatsu M, Uchiyama T, Omura S, Cane DE, Ikeda H. Proc Natl Acad Sci U S A. 107 (2010) 2646-51, PMID 20133795